L-proline biosynthesis in Kosmotoga olearia (strain ATCC BAA-1733 / DSM 21960 / TBF 19.5.1)

Class: Amino-acid biosynthesis

Sub-pathway: L-glutamate 5-semialdehyde from L-glutamate
Step 1 of 2: Glutamate 5-kinase, gene proB (Kole_1419), UniProt C5CE10, EC 2.7.2.11
  L-glutamate + ATP = L-glutamyl 5-phosphate + ADP [RHEA:14877]
  Location: Cytoplasm
  Evidence for the pathway: by sequence model
Step 2 of 2: Gamma-glutamyl phosphate reductase, gene proA (Kole_1418), UniProt C5CE09, EC 1.2.1.41
  L-glutamate 5-semialdehyde + phosphate + NADP(+) = L-glutamyl 5-phosphate + NADPH + H(+) [RHEA:19541]
  Location: Cytoplasm
  Evidence for the pathway: by sequence model
